(15R)-HPETE (cpd33455) in ModelSEED biochemistry

formula C20H31O4, charge -1, mass 335.462; SMILES CCCCC[C@H](/C=C/C=C\C/C=C\C/C=C\CCCC(=O)[O-])OO; InChIKey BFWYTORDSFIVKP-UDQWCNDOSA-M

Synonyms: (15R)-hydroperoxy-(5Z,8Z,11Z,13E)-eicosatetraenoate; (5Z,8Z,11Z,13E)-(15R)-15-hydroperoxyicosa-5,8,11,13-tetraenoate; (5Z,8Z,11Z,13E,15R)-15-hydroperoxyeicosa-5,8,11,13-tetraenoate; (5Z,8Z,11Z,13E,15R)-15-hydroperoxyicosa-5,8,11,13-tetraenoate

MetaCyc CPD-15850; ChEBI 82626

Formed in:
- O2 + Arachidonate => (15R)-HPETE (rxn51521)
- H2O + (15R)-hydroxyeicosapentaenoate => 2 GSH + (15R)-HPETE (rxn58324)
Consumed in:
- (15R)-HPETE => H2O + 15-OxoETE (rxn47964)
- (15R)-HPETE <=> 13-hydroxy-(14R,15S)-epoxy-(5Z,8Z,11Z)-eicosatrienoate (rxn53493)